Organisms with evidence: Moraxella sp., Methylorubrum extorquens AM1, [Candida] boidinii, Methanococcus maripaludis, Arabidopsis thaliana
Source: MetaCyc

Steps:
1. formate + NAD+ <=> CO2 + NADH (EC 1.17.1.9)
   enzyme: NAD-dependent formate dehydrogenase [Moraxella sp.], encoded by fdh (O08375); inhibited by azide, hydrogen cyanide, Ag+, N-ethylmaleimide, Hg2+, 5,5'-dithio-bis-2-nitrobenzoate
   enzyme: formate dehydrogenase, gene not recorded (protein NAD-dependent formate dehydrogenase monomer); cofactors: FMN; inhibited by p-hydroxymercuribenzoate, NADH (competitive), nitrate (competitive), azide (competitive), hydrogen cyanide
   enzyme: NAD-dependent formate dehydrogenase, gene not recorded (protein NAD-dependent formate dehydrogenase subunit); cofactors: bis(guanylyl tungstenpterin) cofactor; activated by Se0; inhibited by EDTA, hydrogen cyanide, hν, oxygen
   enzyme: NAD-dependent formate dehydrogenase [Methylobacterium extorquens], encoded by fdh1A (Q8KTI7) + fdh1B (Q8KTI8); cofactors: bis(guanylyl tungstenpterin) cofactor, an iron-sulfur cluster, FMN; inhibited by azide
   enzyme: formate dehydrogenase [Candida boidinii], encoded by FDH1 (O13437)
   enzyme: NAD-dependent formate dehydrogenase, gene not recorded (protein NAD-dependent formate dehydrogenase α subunit + NAD-dependent formate dehydrogenase β subunit); cofactors: FMN, an iron-sulfur cluster
   enzyme: NAD+-dependent formate dehydrogenase [Methanococcus maripaludis], encoded by fdhB1 (MMP1297) + fdhA1 (MMP1298)
   enzyme: NAD-dependent formate dehydrogenase, gene not recorded (protein NAD-linked formate dehydrogenase δ subunit + NAD-linked formate dehydrogenase γ subunit + NAD-linked formate dehydrogenase β subunit + NAD-linked formate dehydrogenase α subunit); cofactors: bis(guanylyl molybdopterin) cofactor, a flavin, an iron-sulfur cluster; inhibited by chloride, nitrite, NADP+, azide, cyanate
   enzyme: formate dehydrogenase [Arabidopsis thaliana], encoded by FDH1 (At5g14780)

Genes (6): fdh, fdh1A, fdh1B, FDH1, fdhB1, fdhA1

Pathway name: formate oxidation to CO2

Identifier: PWY-1881
Pathway class: C1 Compound Utilization and Assimilation; Chemoautotrophic Energy Metabolism
Expected taxonomic range: Archaea; Fungi; Bacteria
